Participants:
- (+)-dehydrodiconiferyl acid ketone [(+)-DCA-CL(1−)]: CHEBI:131936; formula C20H17O7, charge -1; SMILES COc1cc([C@H]2Oc3c(OC)cc(/C=C/C(=O)[O-])cc3[C@@H]2C=O)ccc1O
- a quinone [1,4-benzoquinones]: CHEBI:132124; formula C6O2R4, charge 0; SMILES [1*]C1=C([2*])C(=O)C([3*])=C([4*])C1=O
- H2O [water]: CHEBI:15377; formula H2O, charge 0; SMILES O
- (+)-dehydrodiconiferyl acid carboxylate [(+)-DCA-CC(2−)]: CHEBI:131935; formula C20H16O8, charge -2; SMILES COc1cc([C@H]2Oc3c(OC)cc(/C=C/C(=O)[O-])cc3[C@@H]2C(=O)[O-])ccc1O
- a quinol [hydroquinones]: CHEBI:24646; formula C6H2O2R4, charge 0; SMILES [1*]c1c([2*])c(O)c([3*])c([4*])c1O
- H(+) [hydron]: CHEBI:15378; formula H, charge 1; SMILES [H+]
Reaction SMILES (left to right): COC1=CC([C@H]2OC3=C(OC)C=C(/C=C/C(=O)[O-])C=C3[C@@H]2C=O)=CC=C1O.[1*]C1=C([2*])C(=O)C([3*])=C([4*])C1=O.[H]O[H]>>COC1=CC([C@H]2OC3=C(OC)C=C(/C=C/C(=O)[O-])C=C3[C@@H]2C(=O)[O-])=CC=C1O.[1*]C1=C(O)C([4*])=C([3*])C(O)=C1[2*].[H+]
Status: approved, chemically balanced.

Literature: PMID:26362985

These participants make up RHEA:49872: (+)-dehydrodiconiferyl acid ketone + a quinone + H2O = (+)-dehydrodiconiferyl acid carboxylate + a quinol + H(+)
Comment: RHEA:49872 part of RHEA:49864
